Pathway: 2-deoxy-D-ribose 1-phosphate degradation
Organism: Chromobacterium violaceum (strain ATCC 12472 / DSM 30191 / JCM 1249 / CCUG 213 / NBRC 12614 / NCIMB 9131 / NCTC 9757 / MK)

Class: Carbohydrate degradation

Sub-pathway: D-glyceraldehyde 3-phosphate and acetaldehyde from 2-deoxy-alpha-D-ribose 1-phosphate
Step 1 of 2: Phosphopentomutase, gene deoB (CV_3699), UniProt Q7NRT1, EC 5.4.2.7
  2-deoxy-alpha-D-ribose 1-phosphate = 2-deoxy-D-ribose 5-phosphate [RHEA:27658]
  alpha-D-ribose 1-phosphate = D-ribose 5-phosphate [RHEA:18793]
  Cofactors: Mn(2+)
  Location: Cytoplasm
  Function: Isomerase that catalyzes the conversion of deoxy-ribose 1-phosphate (dRib-1-P) and ribose 1-phosphate (Rib-1-P) to deoxy-ribose 5-phosphate (dRib-5-P) and ribose 5-phosphate (Rib-5-P), respectively.
  Evidence for the pathway: by sequence model
Step 2 of 2: Deoxyribose-phosphate aldolase, gene deoC (CV_3701), UniProt Q7NRS9, EC 4.1.2.4
  2-deoxy-D-ribose 5-phosphate = D-glyceraldehyde 3-phosphate + acetaldehyde [RHEA:12821]
  Location: Cytoplasm
  Evidence for the pathway: by sequence model
